Text mining of the figure suggests these Homo sapiens genes: TRAF6, TRAF3, TBK1, IRF3, TIRAP, MYD88
Text mining of the figure suggests these Mus musculus genes: Rip, Traf6, Traf3, Tbk1, Irf7, Tirap, Myd88

Caption: Schematic representation of TLR-ligand-mediated NF-κB activation. TLR ligands (multiple, not all radioprotective) interact with TLR receptor inducing two divergent signaling pathways controlled by two pairs of adaptor proteins: TRAM/TRIF and TIRAP/MyD88. The MyD88-dependent pathway quickly upregulates inflammatory cytokines via NF-κB activation by its dissociation from inhibitory component (IκB). This permits NF-κB to enter the nucleus where it can ‘turn on’ the expression of specific genes such as inflammatory or immune response, a cell survival response, cellular proliferation and oxygen-scavenging MnSOD. The MyD88-independent pathway does this as well, in addition to inducing type-1 IFN expression through IRFs and triggering IFN-β, which results in cell maturation. MyD88-independent pathways are activated with slower kinetics. Radiation produces ROS, which also activate NF-γB.
Paper: Radiation countermeasure agents: an update (2011 – 2014). Vijay K Singh, et al. Expert Opin Ther Pat. 2014 Nov;24(11):1229-1255. PMC4438421, F3
Pathway figure: TLR-ligand-mediated NFKB activation
